# sulfopyruvate carboxy-lyase
KEGG reaction R05774

[Equation]
3-Sulfopyruvate <=> Sulfoacetaldehyde + CO2

[Compounds]
* CO2 (C00011, CO2)
* Sulfoacetaldehyde (C00593, C2H4O4S)
* 3-Sulfopyruvate (C05528, C3H4O6S)

[Substrate-product pairs]
* Sulfoacetaldehyde / 3-Sulfopyruvate (RC00506)

[Pathways]
* Methane metabolism (map00680)
* Metabolic pathways (map01100)
* Microbial metabolism in diverse environments (map01120)
* Biosynthesis of cofactors (map01240)

[Modules]
* Coenzyme M biosynthesis (M00358)

[Enzymes]
* sulfopyruvate decarboxylase (EC 4.1.1.79)

[Orthologs]
* sulfopyruvate decarboxylase subunit alpha (comD, K06034)
* sulfopyruvate decarboxylase subunit beta (comE, K13039)
* sulfopyruvate decarboxylase (comDE, K24393)

[Comment]
* Requires thiamine diphosphate

[Cross-references]
* RHEA: 20951
